Causal activity model. Organism: Homo sapiens.

1. protein-macromolecule adaptor activity, enabled by GMEB1 [PMID 31046799]
   input: USP40 [PMID 31046799]; CFLAR [PMID 31046799]
   occurs in: cytoplasm [PMID 31046799]
   part of: negative regulation of apoptotic process [PMID 31046799]
   provides input for step 2 (USP40 cysteine-type deubiquitinase activity) [PMID 31046799]

2. cysteine-type deubiquitinase activity, enabled by USP40 [PMID 38307937]
   input: CFLAR [PMID 31046799]
   occurs in: cytoplasm [PMID 38308285]
   part of: negative regulation of apoptotic process [PMID 31046799]
   directly positively regulates (+) step 3 (CFLAR cysteine-type endopeptidase activity) [PMID 38307937]

3. cysteine-type endopeptidase activity, enabled by CFLAR [GO_REF:0000033]
   occurs in: cytoplasm [PMID 18073330]
   part of: negative regulation of apoptotic process [PMID 9217161]
   directly negatively regulates (-) step 4 (CASP8 cysteine-type endopeptidase activity) [GO_REF:0000033]

4. cysteine-type endopeptidase activity, enabled by CASP8 [PMID 16916640]
   occurs in: cytoplasm [PMID 17167422]
   part of: TRAIL-activated apoptotic signaling pathway [PMID 21785459]

Gene products: CASP8, CFLAR, GMEB1, USP40

Model: GMEB1 interacts with the deubiquitinase USP40 to stabilize CFLARL and inhibit apoptosis (Human)